MNXR106544: glyoxylate:NADP+ oxidoreductase (CoA-oxalylating)

Reaction: H(+) + oxalyl-CoA + NADPH = NADP(+) + glyoxylate + CoA
Mass and charge balanced.
Compounds:
- H(+) (MNXM1; mnx:PROTON), H, charge 1, SMILES [H+]
- oxalyl-CoA (MNXM618; chebi:57388), C23H31N7O19P3S, charge -5, SMILES CC(C)(COP(=O)([O-])OP(=O)([O-])OC[C@H]1O[C@@H](N2C=NC3=C2N=CN=C3N)[C@H](O)[C@@H]1OP(=O)([O-])[O-])[C@@H](O)C(=O)NCCC(=O)NCCSC(=O)C(=O)[O-]
- NADPH (MNXM738702; chebi:57783), C21H26N7O17P3, charge -4, SMILES NC(=O)C1=CN([C@@H]2O[C@H](COP(=O)([O-])OP(=O)([O-])OC[C@H]3O[C@@H](N4C=NC5=C4N=CN=C5N)[C@H](OP(=O)([O-])[O-])[C@@H]3O)[C@@H](O)[C@H]2O)C=CC1
- NADP(+) (MNXM5; chebi:58349), C21H25N7O17P3, charge -3, SMILES NC(=O)C1=CC=C[N+]([C@@H]2O[C@H](COP(=O)([O-])OP(=O)([O-])OC[C@H]3O[C@@H](N4C=NC5=C4N=CN=C5N)[C@H](OP(=O)([O-])[O-])[C@@H]3O)[C@@H](O)[C@H]2O)=C1
- glyoxylate (MNXM69; chebi:36655), C2HO3, charge -1, SMILES O=CC(=O)[O-]
- CoA (MNXM727276; chebi:57287), C21H32N7O16P3S, charge -4, SMILES CC(C)(COP(=O)([O-])OP(=O)([O-])OC[C@H]1O[C@@H](N2C=NC3=C2N=CN=C3N)[C@H](O)[C@@H]1OP(=O)([O-])[O-])[C@@H](O)C(=O)NCCC(=O)NCCS
EC numbers: 1.2.1.17 (glyoxylate dehydrogenase (acylating))

The same reaction in each source database:
- KEGG R00468 (glyoxylate:NADP+ oxidoreductase (CoA-oxalylating)): Glyoxylate + CoA + NADP+ <=> Oxalyl-CoA + NADPH + H+
- MetaCyc GLYOXYLATE-DEHYDROGENASE-ACYLATING-RXN: glyoxylate + coenzyme A + NADP+ <=> oxalyl-CoA + NADPH + H+
- Rhea 21024: glyoxylate + NADP(+) + CoA = oxalyl-CoA + NADPH + H(+)
- ModelSEED rxn00326 (Glyoxylate:NADP+ oxidoreductase (CoA-oxalylating); R00468; glyoxylate dehydrogenase (acylating); glyoxylate:NADP+ oxidoreductase (CoA-oxalylating)): NADP + CoA + Glyoxalate = NADPH + H+ + Oxalyl-CoA
